Visualization of all differentially expressed proteins mapped to the TCA cycle pathway in the development of RAW 264.7 cells into osteoclasts in low serum culture system
Investigation of proteome changes in osteoclastogenesis in low serum culture system using quantitative proteomics. Qi Xiong, et al. Proteome Sci. 2016;14:8. PMC4815185, Fig. 7

Visualization of all differentially expressed proteins mapped to the TCA cycle pathway in the development of RAW 264.7 cells into osteoclasts in low serum culture system. Gray boxes indicate proteins not mapped, green boxes indicate downregulated proteins, red boxes indicate upregulated proteins. Color intensity is adjusted to indicate the ratio value

Candidate Homo sapiens genes, from OCR of the figure and alias matching: PDK1, PDK2, PDHA1, PDK3, PDHA2, PDK4, PDHB, PDHX, AN, CS, ACO2, MDH2, MDH1, IDH3A, IDH3B, IDH3G, IDH2, SDHA, SDHB, OGDH, SDHD, SUCLA2
